Organism: Homo sapiens
Source: CollecTRI2
Regulator class: candidate transcription cofactor
Content: signed links from curated resources and from text mining of abstracts (ExTRI2); counts in brackets are statements of an increase or a decrease

Activated targets (43):
- EREG (epiregulin): ExTRI2 (3 up, 0 down); PMID 10428798
- EPCAM (epithelial cell adhesion molecule): ExTRI2; PMID 27758880
- PLOD2 (procollagen-lysine,2-oxoglutarate 5-dioxygenase 2): ExTRI2; PMID 33543008
- SMAD3 (SMAD family member 3): ExTRI2; PMID 26884454
- MKI67 (marker of proliferation Ki-67): ExTRI2; PMID 31980707
- FEN1 (flap structure-specific endonuclease 1): ExTRI2; PMID 12853968
- LRP6 (LDL receptor related protein 6): ExTRI2; PMID 23874538
- TTK (TTK protein kinase): ExTRI2; PMID 17804818
- YAP1 (Yes1 associated transcriptional regulator): ExTRI2; PMID 37191840
- DCTN6 (dynactin subunit 6): ExTRI2; PMID 14606074
- PLK1 (polo like kinase 1): ExTRI2 (4 up, 0 down); PMID 33402344, 14532135, 33771996
- CDH1 (cadherin 1): ExTRI2 (2 up, 0 down); PMID 25485510
- PPL (periplakin): ExTRI2 (3 up, 0 down); PMID 19583808
- CDK2 (cyclin dependent kinase 2): ExTRI2 (10 up, 2 down); PMID 10884382, 8443411, 15173007, 27708105, 1297652, 12485875, 10712384, 12646244 and 10 more
- FOXM1 (forkhead box M1): ExTRI2 (6 up, 0 down); PMID 33503056, 18285455, 21813648
- ITGB3BP (integrin subunit beta 3 binding protein): ExTRI2; PMID 11810239
- E2F1 (E2F transcription factor 1): ExTRI2; PMID 34366326
- RHOA (ras homolog family member A): ExTRI2 (5 up, 0 down); PMID 23042265, 22232705, 27279564
- CXCL8 (C-X-C motif chemokine ligand 8): ExTRI2 (4 up, 0 down); PMID 23874538
- CDK18 (cyclin dependent kinase 18): ExTRI2 (5 up, 0 down); PMID 24831015, 33781185
- SFTPA1 (surfactant protein A1): ExTRI2; PMID 10488087
- KCNIP3 (potassium voltage-gated channel interacting protein 3): ExTRI2; PMID 35361964
- CDC25B (cell division cycle 25B): ExTRI2; PMID 14767478
- DVL2 (dishevelled segment polarity protein 2): ExTRI2; PMID 23874538
- AKT1 (AKT serine/threonine kinase 1): ExTRI2 (3 up, 1 down); PMID 24795023, 24933731, 28701787, 24670654
- CASP3 (caspase 3): ExTRI2; PMID 25955510
- RAD51 (RAD51 recombinase): ExTRI2; PMID 29207607
- CTNNB1 (catenin beta 1): ExTRI2; PMID 22701179
- CCNB1 (cyclin B1): ExTRI2 (6 up, 0 down); PMID 18246796, 17550735, 10548110, 20660152, 9137822, 17208191
- MYBL2 (MYB proto-oncogene like 2): ExTRI2 (11 up, 1 down); PMID 9840932, 9094315, 14625684, 10095772, 11781832, 10645009, 11423988, 9188859 and 3 more
- MMP2 (matrix metallopeptidase 2): ExTRI2; PMID 16575904
- IL6 (interleukin 6): ExTRI2; PMID 35547732
- CHEK1 (checkpoint kinase 1): ExTRI2 (2 up, 0 down); PMID 25485510
- PCNA (proliferating cell nuclear antigen): ExTRI2 (6 up, 1 down); PMID 17382628, 17550735, 18246796, 8093222, 19592082, 28643114, 25571913
- MYC (MYC proto-oncogene, bHLH transcription factor): ExTRI2 (2 up, 0 down); PMID 8208548, 7623799, 8621409
- CDK1 (cyclin dependent kinase 1): ExTRI2 (12 up, 3 down); PMID 14767478, 21871181, 9012818, 31760882, 8988174, 24824602, 25485510, 1850698 and 8 more
- HMGA2 (high mobility group AT-hook 2): ExTRI2; PMID 30402842
- FBXO5 (F-box protein 5): ExTRI2; PMID 17159919
- MYT1 (myelin transcription factor 1): ExTRI2; PMID 14532135
- PTGS2 (prostaglandin-endoperoxide synthase 2): ExTRI2; PMID 31731760
- CDC25C (cell division cycle 25C): ExTRI2 (3 up, 0 down); PMID 14767478
- PGR (progesterone receptor): ExTRI2 (3 up, 0 down); PMID 25220500, 21550420, 17207508
- ESR1 (estrogen receptor 1): ExTRI2 (2 up, 0 down); PMID 9294175, 10428798

Repressed targets (24):
- ACTL6A (actin like 6A): ExTRI2; PMID 34546538
- BCL2 (BCL2 apoptosis regulator): ExTRI2; PMID 25955510
- CDC20 (cell division cycle 20): ExTRI2 (0 up, 3 down); PMID 26960431
- CDC25A (cell division cycle 25A): ExTRI2 (1 up, 5 down); PMID 36717077, 34156324, 18321631
- CDKN1A (cyclin dependent kinase inhibitor 1A): ExTRI2 (1 up, 3 down); PMID 15585556, 15585571, 7777529, 19027820, 15922479, 14572899, 17013808, 24706497
- CDKN1B (cyclin dependent kinase inhibitor 1B): ExTRI2 (0 up, 2 down); PMID 18544709, 31822694, 16338380
- CDT1 (chromatin licensing and DNA replication factor 1): ExTRI2; PMID 16835273
- CEBPB (CCAAT enhancer binding protein beta): ExTRI2; PMID 22369944
- CIZ1 (CDKN1A interacting zinc finger protein 1): ExTRI2; PMID 25736292
- CKM (creatine kinase, M-type): ExTRI2 (0 up, 2 down); PMID 8995365
- E2F4 (E2F transcription factor 4): ExTRI2; PMID 9199321
- ELF4 (E74 like ETS transcription factor 4): ExTRI2; PMID 11504716
- ELN (elastin): ExTRI2; PMID 15615710
- ITGAV (integrin subunit alpha V): ExTRI2; PMID 34546538
- PTGDR (prostaglandin D2 receptor): ExTRI2; PMID 9199321
- RAG2 (recombination activating 2): ExTRI2; PMID 10626899
- SAMHD1 (SAM and HD domain containing deoxynucleoside triphosphate triphosphohydrolase 1): ExTRI2; PMID 25847232, 27588835
- TCF4 (transcription factor 4): ExTRI2; PMID 25993989
- TP53 (tumor protein p53): ExTRI2 (0 up, 2 down); PMID 10884347, 27733185
- WEE1 (WEE1 G2 checkpoint kinase): ExTRI2 (0 up, 2 down); PMID 19858290, 17344473, 21816347
- WNT10A (Wnt family member 10A): ExTRI2; PMID 25993989
- WNT10B (Wnt family member 10B): ExTRI2; PMID 25993989
- WNT8B (Wnt family member 8B): ExTRI2; PMID 25993989
- XIAP (X-linked inhibitor of apoptosis): ExTRI2 (1 up, 1 down); PMID 16007142, 24631528

Targets with no sign in the literature, given a positive sign by the database's default rules (27):
- APC (APC regulator of Wnt signaling pathway): ExTRI2; PMID 19703905
- BORA (BORA aurora kinase A activator): ExTRI2; PMID 29870721
- CCND1 (cyclin D1): ExTRI2; PMID 15900590
- CDC7 (cell division cycle 7): ExTRI2; PMID 10846177
- CDCA4 (cell division cycle associated 4): ExTRI2; PMID 16546331
- CDK4 (cyclin dependent kinase 4): ExTRI2; PMID 17013808
- CKAP2 (cytoskeleton associated protein 2): ExTRI2; PMID 22465120
- CLSPN (claspin): ExTRI2; PMID 25485510, 17152083
- CUX1 (cut like homeobox 1): ExTRI2; PMID 16081423
- DDHD1 (DDHD domain containing 1): ExTRI2; PMID 34089703
- DENR (density regulated re-initiation and release factor): ExTRI2; PMID 35115540
- EPOR (erythropoietin receptor): ExTRI2; PMID 27657745
- ITGA11 (integrin subunit alpha 11): ExTRI2; PMID 22701179
- MDM2 (MDM2 proto-oncogene): ExTRI2; PMID 11359766
- MMP1 (matrix metallopeptidase 1): ExTRI2; PMID 26281901
- POLM (DNA polymerase mu): ExTRI2; PMID 23933132
- PPP1R12A (protein phosphatase 1 regulatory subunit 12A): ExTRI2; PMID 29154753
- ROBO1 (roundabout guidance receptor 1): ExTRI2; PMID 33714986
- RRM1 (ribonucleotide reductase catalytic subunit M1): ExTRI2; PMID 32712628
- SCAPER (S-phase cyclin A associated protein in the ER): ExTRI2; PMID 18245951
- SPDL1 (spindle apparatus coiled-coil protein 1): ExTRI2; PMID 35664322
- TFF1 (trefoil factor 1): ExTRI2; PMID 21112959
- TICRR (TOPBP1 interacting checkpoint and replication regulator): ExTRI2; PMID 21816347
- TPI1 (triosephosphate isomerase 1): ExTRI2; PMID 20149834
- TYMS (thymidylate synthetase): ExTRI2; PMID 12530053
- UHRF1 (ubiquitin like with PHD and ring finger domains 1): ExTRI2; PMID 22072796
- ZNF266 (zinc finger protein 266): ExTRI2; PMID 15585571

Regulator: CCNA2 (cyclin A2)
